Bloom syndrome protein (gene BLM, UniProt P54132, HMDBP08705, locus 15q26.1); also called DNA helicase, RecQ-like type 2, RecQ protein-like 3, RecQ2

Organism: Homo sapiens
EC: 5.6.2.4
Location: Nucleus
General function: Involved in DNA binding
Specific function: Participates in DNA replication and repair. Exhibits a magnesium-dependent ATP-dependent DNA-helicase activity that unwinds single- and double-stranded DNA in a 3'-5' direction. Involved in 5'-end resection of DNA during double-strand break (DSB) repair: unwinds DNA and recruits DNA2 which mediates the cleavage of 5'-ssDNA.
Domains: Helicase_C; (PF00271), DEAD; (PF00270), BDHCT (PF08072), HRDC (PF00570), RQC (PF09382)

Pathways:
Fanconi anemia pathway (map03460); Homologous recombination (map03440)

Associated metabolites:
Magnesium; Adenosine triphosphate; Water; ADP; Phosphate

Gene Ontology:
Biological process: telomere maintenance; positive regulation of transcription, DNA-dependent; alpha-beta T cell differentiation; DNA double-strand break processing; double-strand break repair via homologous recombination; G2 phase of mitotic cell cycle; G2/M transition DNA damage checkpoint; negative regulation of cell division; negative regulation of DNA recombination; positive regulation of alpha-beta T cell proliferation; protein oligomerization; regulation of binding; regulation of cyclin-dependent protein kinase activity; negative regulation of mitotic recombination; replication fork processing; replication fork protection; response to X-ray
Cellular component: nuclear matrix; cytoplasm; nucleolus; lateral element; male germ cell nucleus; PML body; replication fork; pronucleus
Component: nucleus; intracellular membrane-bounded organelle; membrane-bounded organelle; organelle; cell part; intracellular
Function: binding; atpase activity; atpase activity, coupled; helicase activity; atp-dependent helicase activity; dna helicase activity; atp-dependent dna helicase activity; atp-dependent 3'-5' dna helicase activity; nucleotide binding; dna binding; hydrolase activity, acting on acid anhydrides; hydrolase activity, acting on acid anhydrides, in phosphorus-containing anhydrides; pyrophosphatase activity; nucleic acid binding; atp binding; adenyl ribonucleotide binding; adenyl nucleotide binding; purine nucleoside binding; nucleoside binding; nucleoside-triphosphatase activity; hydrolase activity; catalytic activity
Molecular function: annealing helicase activity; single-stranded DNA binding; G-quadruplex DNA binding; bubble DNA binding; ATP-dependent DNA helicase activity; four-way junction helicase activity; ATP-dependent 3'-5' DNA helicase activity; ATP binding
Process: dna recombination; metabolic process; dna replication; dna metabolic process; cellular macromolecule metabolic process; macromolecule metabolic process; cellular metabolic process; dna repair

References:
PMID 15489334, PMID 19608861, PMID 18669648, PMID 19690332, PMID 15302935, PMID 17924679, PMID 19413330, PMID 16964243, PMID 19007248, PMID 16565220, PMID 10783165, PMID 7585968, PMID 9388193, PMID 9388480, PMID 15257300, PMID 12019152, PMID 15775963, PMID 16595695, PMID 18923082, PMID 18923083, PMID 9285778, PMID 10862105